invs (ZFIN:ZDB-GENE-020507-2)
GO-CAM causal activity model. Organism: Danio rerio.

Annotated activities:
- invs acts causally upstream of or within opsin transport [genetic interaction: PMID 21602787]
- invs acts causally upstream of or within establishment of planar polarity [genetic interaction: PMID 21602787]
- invs acts causally upstream of or within convergent extension involved in gastrulation [genetic interaction: PMID 18539122]
- invs acts causally upstream of or within heart looping [genetic interaction: PMID 22687244]
- invs acts causally upstream of or within cloaca development [genetic interaction: PMID 21498478]
- invs acts causally upstream of or within body morphogenesis [mutant phenotype: PMID 12872123]
- invs acts causally upstream of or within pronephros formation [genetic interaction: PMID 22687244]
- invs acts causally upstream of or within pronephros morphogenesis [genetic interaction: PMID 26904945]
- invs acts causally upstream of or within kidney development [mutant phenotype: PMID 15852005]
Other statements:
- invs (located in cilium) [direct assay: PMID 22687244]